Organism: Homo sapiens
Assembly: Homohexamer

Components:
1. TNN (Tenascin-N, UniProt Q9UQP3), 6 copies

Reactome: R-HSA-2672030
Evidence: biological system reconstruction evidence based on inference from background scientific knowledge used in manual assertion (ECO:0005547)
References: PMID 19884327, PMID 17909022, PMID 12812753, PMID 20541035, PMID 12845616, PMID 25793574

Complex: Tenascin-W complex
Complex Portal accession: CPX-1012
Also called: Tenascin W complex

A matricellular glycoprotein complex of the extracellular matrix found in a range of tissues, predominantly neuronic and bone tissues. Expression is highly controlled and more prominent in developing embryos than adult tissues. Involved in neurite outgrowth, cell adhesion and cell migration. Appears to be a marker for transformed cells in adult tumors, especially the stroma of most solid tumors and blood vessels of gliomas where it displays pro-angiogenic activity.

Properties: Dimer of tetramers forming six-armed structures, called hexabrachions. Subunits are disulphide-linked to each other within their N-terminal domains.

Gene Ontology: regulation of bone development (GO:1903010); positive regulation of sprouting angiogenesis (GO:1903672); regulation of smooth muscle tissue development (GO:1905899); positive regulation of neuron projection development (GO:0010976); integrin binding (GO:0005178); tenascin complex (GO:0090733); regulation of cell adhesion (GO:0030155); regulation of cell migration (GO:0030334); extracellular matrix structural constituent (GO:0005201); extracellular matrix (GO:0031012)